Pathway figure: The effects of gambogic acid (GBA) on lipopolysaccharide (LPS)-stimulated raw 264.7 cells
Paper: Gambogic acid inhibits LPS-induced macrophage pro-inflammatory cytokine production mainly through suppression of the p38 pathway . Jianjun Ma, et al. Iran J Basic Med Sci. 2018 Jul;21(7):717-723. PMC6098961, F4
Text mining of the figure suggests these Homo sapiens genes: AIMP2

Caption: Model of the effects of gambogic acid (GBA) on lipopolysaccharide (LPS)-stimulated raw 264.7 cells. LPS triggers multiple intracellular signaling pathways, including the nuclear factor-κB (NF-κB) and mitogen-activated protein kinase (MAPK) signaling pathways. Activation of the NF- κB signaling pathway increases inducible nitric oxide synthase (iNOS), which produces nitric oxide (NO) and promotes pro-inflammatory cytokines. Pro-inflammatory genes, such as tumor necrosis factor-α (TNF-α), interleukin-6 (IL-6) and interleukin-1β (IL-1β), are upregulated upon activation of the MAPK signaling pathway. Low concentrations of GBA suppresses phosphorylation of p38; however, high concentrations of GBA has broader effects on both the MAPK and NF- κB signaling pathways, attenuating the release of pro-inflammatory factors.
